sens (senseless) (part 2 of 2)
Drosophila melanogaster, DroID transcription factor to gene interactions

Targets from modENCODE-24-JAN-11, continued:
Prosalpha6, CG5171, Rrp47, Grx3, Hgsnat, CG31698, sds22, Capr, CG30054, Spase22-23, babo, smo, Usp20-33, mino, FBgn0033957, AIF, CG13116, CG8860, sky, CG6984, Saf6, Atg16, how, SREBP, Prat,
l(3)neo43, MED30, CG8026, Rpt3R, CG13049, CG14556, Ir56d, MCPH1, Sc2, CG13601, Gr58a, Inx3, CR14798, CG34417, CG31436, CG7289, CG5521, Pih1D1, CG6654, Mgat4b, BtbVII, Su(P), CG8726, Mip, CG32473,
FBgn0083984, Rilpl, mEFTs, Pc, CG1344, Tl, CG14618, Stip1, CG14626, Lsm11, CG8314, Rubicon, Polr1E, Snx3, CG18449, CG10283, HisCl1, CG6674, Fdx2, CG18661, Bro, FBgn0034133, CG1074, mtm, PIG-Wa,
ema, tzn, CG31347, MED6, RtGEF, CG14881, sns, CG15011, Obp46a, U4-U6-60K, Phs, l(1)G0320, CG4950, CR10032, CG9483, Pmi, chk, CG33285, RanBP3, EMRE, CG17560, stau, d4, CG31467, Saf-B,
CG34296, CG11200, CG8841, CG1840, PDCD-5, ATPsynO, slp1, disco, peng, CG3862, CG6005, Fnta, bowl, GILT1, Cul4, Sil1, CG3294, Tsf2, CG7246, RNF220, CG33966, Lcp65Ab1, euc, Ciao1, Dmtn,
CG10481, vimar, CG30278, CG34164, SMC5, btz, Paris, Sgf11, Septin5, FBgn0021818, CG1233, CG34116, CG33932, ranshi, CG14995, CG3793, Sec6, Atg9, RabGGTb, Socs44A, Ak1, RpS15Ab, Est-6, EndoB, RapGAP1,
amos, Trxr1, CG3402, l(3)73Ah, CG4766, vnd, CG30047, CG12680, Pli, CG10916, mRF1, kis, ari-2, CG11125, Miro, HP1b, ClC-a, Sema1a, ec, nSMase, Vps16B, CG1503, CG5877, Tes, Stt3A,
Ddx56, CG12219, CG13622, crim, gcm, CG5641, TppII, Hr4, CG2614, CG8300, E2f1, CG6028, CG16719, Taf2, Pop1, geminin, CG8249, TbCMF46, Mabi, lncRNA:CR9162, CG5376, sens, Neurochondrin, CG7272, Fer3,
CG31517, Gas41, CG15269, Ada1-1, CG32176, CG30080, Spt5, CG13720, CG18585, CG11374, CG30284, Arl1, Xpd, CG15571, CG8173, nbs, CG3777, CG2924, Dp1, CG12992, Actn, Nxt1, CG9981, CG6574, CG33792,
CG17625, CG9776, CG13077, vnc, aurB, CG14715, bcn92, Pten, CG4042, Fa2h, Myo95E, CheA29a, Egfr, lncRNA:CR32027, wfs1, kek5, mRpL14, cDIP, Sr-CI, CG5390, CG14891, CG14210, CG10444, rudhira, AP-1mu,
Grl36b, CG32756, CG11052, Mks1, CG7101, CG10914, CG3847, tin, eas, Bin1, FBgn0039939, CG9004, snz, CG18789, Amph, CG30008, bai, rnh1, gogo, SelT, Pnn, CG13698, CTCF, CG8272, CG42360,
FAM21, CG30491, Nrt, Setx, Hacl, Acn, ND-49, Cul5, CG10681, Boh2, ValRS-m, Rbp9, ogre, Dhx15, CG13609, Cmpk, AlaRS-m, CG34426, Arms, Rpt4, Rpn13, Bx, CG3061, VhaSFD, tutl,
tra, Ent1, CG11382, KrT95D, cnir, CG14770, Sap47, CG14883, Atg4b, Atg13, Rrp42, tsg, beat-IIIc, CG33514, CG14478, loco, polybromo, CG8119, spg, ATP6AP2, Npc2d, CG9184, CG1801, sqd, MED17,
CG8777, Tim13, cold, nrm, CG9643, CG1105, CG33914, zetaCOP, CG6712, CG10948, CG11396, pros, CG17726, Stam, SCCRO3, MME1, lov, CG2765, Trim9, CG32817, jigr1, Gss1, PsGEF, CycB3, CG6553,
FBgn0050497, CG5880, CG5664, rump, FBgn0259705, Ucp4B, Pgant4, CG5235, FBgn0265434, nht, Ssk, Prp39, Trp1, Ada, 14-3-3zeta, Nop56, Zmynd8, CG3473, Vha16-1, AlaRS, CG13404, Faf2, FBXO11, ouib, CG18507,
CG11248, CG1265, CG11247, Npc2e, shi, CPT2, CycK, Inx5, Alp12, Jheh1, CG18735, mEFTu1, wkd, RhoU, NC2alpha, Spn, CG4679, Fkbp39, rno, Rbf2, Xbp1, vig, CG10725, Graf, Snapin,
CG30103, Atg101, Hexo1, CG13216, ey, CG34316, CG6709, Nepl15, alpha-Man-IIa, CG7149, Rim2, CG5757, CG11737, tank, Polr3G, CG8343, CG3704, PI31, Rtca, CG7369, csw, HemK1, Art7, Desat1, CRIF,
Spn42De, RpL18, Idi, CG5194, Mppe, CG2691, aru, slou, MP1, Sec20, Mvd, Phax, CG15387, CG3149, Tis11, EMC1, Sp212, blot, betaGlu, gb, Ptpmeg, Bhmt, Pka-C3, Nt5c, brun,
sw, eIF2Balpha, tal-AA, mRpL3, mRNA-cap, sbr, Or43b, CG8067, Syx18, Polr1A, Prx6a, gnu, Acp76A, CG2246, CG8230, lace, MED7, dgt5, Pcmt, HnRNP-K, CG42259, Sap-r, CG31221, RasGAP1, TM9SF4,
CG9416, Grip84, ltl, Mvb12, smid, CG8136, Grip75, IntS14, Vha55, RpL7-like, Ocrl, Art3, alph, Su(var)2-HP2, CG32720, Dtg, adp, CG4789, bves, lncRNA:CR30055, CG3038, Obp84a, CR34320, CG15525, Slh,
CG31661, Sk1, Sema2b, CG6689, CG14451, CG12321, CG7702, CG4069, Mcm6, SdhD, mei-W68, e(y)3, PolG1, CG16758, mei-218, Klp61F, RpS19a, CSN1a, Or71a, Sox100B, Aldh-III, Hmr, CG5793, ttm3, CG9536,
CG16753, CG16890, CG12375, Ibf2, CG34263, Hsf, CG3638, vlc, CG3123, P58IPK, Vti1a, RpL40, sd, NFAT, CG18476, scyl, Arpc3A, ERp60, CG31342, CG2887, CG42676, eIF3c, CG4991, SCAR, Ir7f,
zf30C, CG2004, Or82a, COX4L, Atac3, CG4119, Pax, su(sable), Cdc2rk, mTor, Idh3g, mre11, Obp56h, Pglym78, CG10486, Tmem214, Glo1, Dlip3, CG2162, Ntl, lz, Rpt3, mrt, CG3008, Pgcl,
CG6610, CG32447, CG13875, CG5776, Vha36-1, nxf4, Act5C, Hmgcr, Coq5, Mtr4, CG9331, Neos, CG34005, Acsx1R, twf, CG6937, CG9030, CG9386, Fbw5, CG14882, CG31752, AP-2alpha, GCC185, Prim2, vito,
tty, dup, NimC4, CG15118, CG12341, Socs16D, mxt, Chmp1, Tak1, CG6791, CG13454, mio, trr, nes, CG18540, Rift, cN-IIIB, uif, CG31495, Bmcp, CG5021, RpS28a, CG10731, CG9692, CG8135,
Eip63E, CG13029, Inx2, jumu, SdhC, CG8419, Polr3I, CG8093, Smox, Naxd, CG3565, spidey, CycT, hng2, Uch-L5, Pex10, HINT1, p130CAS, SF1, zuc, CG2839, usp, CG30291, mri, Rop,
CG11986, mEFG1, CG13775, MED19, Mulk, su(w[a]), Rpi, CG17272, CG7920, Gos28, slx1, CG4686, ND-30, CG5515, CG7607, CG42361, tgo, CG7220, CG11882, RhoGEF2, Polr2J, aPKC, CG16762, CG11504, MICU3,
CG15914, CG3568, Ttc7, rush, DppIII, slpr, sta, CG17475, Sdhaf3, CG17982, IntS4, CG10958, Caf1-105, HP5, CHOp24, spz6, CG1941, BubR1, CG8520, CG13561, Vago, CG12253, GstO2, CG13384, ASPP,
CG15356, mRpS18A, Zip102B, CG5645, PIG-F, drpr, lig, Panx, CG6567, CG10600, CG8281, CG4815, CG9945, Atx-1, Gr85a, alpha-Man-Ia, beg, CG42615, Tim10, CG7326, Nufip, CG5986, CG31041, CG1571, P32,
CG4390, Nopp140, CG13872, Pi3K92E, Eig71Ek, CG31220, nuf, CG5916, XNP, Arpc5, CG3071, CG15814, CG3246, Caper, Ciz1, hpo, mRpL41, FBgn0004364, GstE7, Sfxn2, Srrm1, CG4951, Map60, Ir60e, Loxl1,
mRpS11, CG12054, Sec23, CG5087, CG15747, ras, IntS12, CG43658, Kaz, Eno, Rho1, mRpS30, dUTPase, CG31300, Hsp22, CG8008, Art8, twi, Kank, CG33322, Herc4, Scgbeta, CG16813, Zw10, RfC4,
CG9886, MBD-like, Gr39a, CG12499, CG32318, FBgn0036615, Fdh, CG31274, Lac, Atg18a, mRpL51, CG6051, mh, jbug, CG14005, Alg11, Ndfip, CG14196, mRpL1, Mrgn1, CtsF, CG32299, sano, CG16989, CG8204,
Sbp2, Or22a, CG31122, TBPH, ImpL2, nop5, Nelf-A, Irbp, spoon, CG1971, CG17059, Polr2B, HipHop, Slimp, Tsp86D, az2, Mtmr6, CG10654, nom, CG11134, w-cup, CG34040, CG30159, opa, Teh4,
Smyd5, ADD1, MED25, Rab19, homer, Syx7, Polr2I, CG7950, CCT6, His4r, CG3420, St3, CG4502, VepD, CG10962, fzr, Rac2, danr, Flad2, Galt, eIF4G2, CG9471, Gss2, CG5597, CG8028,
Tmx3, CG1812, CenG1A, CG13994, CG9586, CG4066, ND-13A, CG15771, CG12301, CG4806, IKKepsilon, REPTOR, Ing5, Sodh1, gig, mms4, CG31516, CG15111, FBgn0016700, GatA, kmr, CG8245, CG13185, Dis3, SPH93,
CtsL4, CG15260, CG12684, colt, ppk30, Mondo, Acsx3, Fatp1, app, CG9609, CG5382, CG33768, CG6296, eEF2, CG11454, CG11291, Upf2, meso18E, CG34033, PolD2, CG34179, RpL36A, Sf3a2, CG42488, Unc-115a,
Polr3H, shtd, Pyroxd1, CG6345, NiPp1, dom, Atx2, l(2)k05819, CG7460, CG30288, CG3032, CG5539, CG10514, GEFmeso, CG4942, mRpS16, Plzf, east, CG6966, CG9500, Trmt61, CG13921, CG2685, sdk, FBgn0086899,
Sas-6, Klp68D, CG13912, CoRest, olf413, Cdk5, Cks30A, Tsp42A, CG7579, ckn, CG14676, Sbf, CG32452, IntS1, CG31817, TrpRS-m, CG17724, CG9175, Pez, CG8292, CG10147, CG4911, CG18004, mRpL19, qkr58E-3,
ReepA, gkt, aop, FBgn0025683, CG31365, mag, TfIIFalpha, Ku80, CG34308, Cad86C, CG14459, CG18809, CG3337, CG32436, Ir20a, Rad51D, Ubr3, Tailor, Prp8, Vps4, Sym, CG2200, CG4269, a6, Rrp4,
lectin-22C, Tsp42Ep, Rtel1, eca, Dim1, mRpL22, CG14764, CG31460, slgA, CG10321, HtrA2, mi, barr, CG6675, orb, CG31805, Tsp42Ec, mIF3, Sbds, ham, Fgop2, CG8046, CG12402, PIG-Q, Orai,
vret, CG33170, CG18324, APP-BP1, FBgn0014002, noi, Fmr1, IntS11, gcm2, CG9674, cindr, CG16815, CG13751, CG4612, CG4291, Ipk2, CG32425, COX6B, Nph, COX5B, CG17660, Mur82C, GstD8, Doc1, Cox10,
clu, Atg5, CG13405, nSyb, GstE9, CG16711, Sf3b5, Tsp42Ef, mTerf3, CG12744, CG12259, FBgn0041161, CG32533, ND-15, CG5068, TBC1D23, eEF1gamma, CG7611, SC35, CG15824, hry, O-fut2, CG30010, Ir54a, CG11555,
CG2794, PQBP1, CG11714, CG9171, CG11029, dome, aus, RpL35, CG7945, CG32095, Cyp6t1, CG12239, CG17712, CG17068, CG5800, CG31064, CG5541, Snup, U2A, Xpac, Or45b, mRpS14, ball, Rlip, CG16749,
Uck, CG8468, Polr3B, CG18469, CG9154, TfIIEalpha, CG10026, FBgn0262511, CG13917, CG12170, mRpL53, CG14929, CG42371, Rel, eIF2Bbeta, spin, CG31279, CG7458, CG32669, arg, Rap1, CG11970, Opa1, CG9426, CG14947,
CG6659, CG13365, tok, Lipt2, Hf, Rev1, CG11035, nonC, Dad, Gmppa, st, Ufsp1, mrn, ArfGAP1, hop, twin, CG3663, CG7551, Regnase-1, sordd2, CG7483, Acp98AB, CG15629, Aladin, FBgn0261381,
CG13585, Mst36Fa, Uba3, CG6454, Cul3, Dhps, CG15635, Daxx, Su(var)3-3, CG31287, stmA, CG10214, Fancm, CG7488, CG7183, Mkk4, Acer, CG11095, CG17786, CG15535, CG11076, lin-28, daed, qkr58E-2, DAAM,
daw, lncRNA:CR13130, CG14860, ND-18, Ir56b, CG31463, cl, phr6-4, deltaCOP, Or85a, Chro, CG1236, Rpn12R, CNBP, mei-217, Patronin, CG9967, Myo10A, MED8, CG9890, wge, LysE, pAbp, CG9641, Rpn11,
Vap33, CG5611, Eglp4, CG14107, Arp53D, CG30287, AMPKalpha, Teh3, Efhc1.1, GstE3, Kdm5, CG31688, tou, Spn75F, Syx6, CG6980, CSN3, mod, grp, CG13671, Trf4-2, esc, Acsl, CG30378, CG12020,
CG11723, Rabex-5, cGlr2, bib, FBgn0013984, CG33722, CG11426, CG1671, CG11672, neb, AP-2mu, ari-1, CG7974, Cpsf100, ara, Fen1, Acox3, Arl6IP1, PCID2, tey, CG4707, AsnRS, Pkc53E, Edem1, Blm,
ppan, Shawn, FBgn0028519, ND-MWFE, knrl, mRpL45, pll, CG45263, Tbce, CG2533, CG44838, Sce, Tctp, CG11178, bigmax, alien, Brr2, Atox1, Gp93, Pex13, dlg1, mRpS29, GlcAT-I, CG12438, pnr,
ND-B18, FER, Unc50, Mer, CG17404, iPLA2-VIA, Coa7, CG42542, Grip71, crp, Tango5, Nrd1, mago, eco, Rpn5, CG14712, Sou, GluProRS, hzg, CG9259, CG13288, CG5273, CG1239, Grip163, CG9304,
yuri, Vps33B, Rcd1, Wdr24, Frl, Efr, CG3626, CG1529, side-V, PolE4, CG8858, Nct, APC10, escl, Ugt37C2, HDAC3, CG12182, Piezo, eya, CG7058, CG16721, CG6191, CG30283, krimp, Tcs5,
CG12942, UBL3, Deaf1, egl, CG10428, lab, Bacc, CG7634, Smyd4-1, LeuRS-m, Dph4, mRpS7, CG18190, UQCR-C1, U2af38, Dph5, Or42b, CG1440, CG3662, bc10, CG13690, Ripalpha, CG14907, Cdc37, alpha4GT1,
Dg, Rbp1, rad50, mthl6, CG3808, CG11523, CG7341, mRpL32, CG30177, CG8202, CG42633, awd, CG6424, gny, Aps, CG30286, sna, Psa, CG34290, Mst85C, Pgam5, vig2, CG11630, CheB38b, CG3191,
Nagk, rho-6, Wdfy2, sro, dyw, CG5199, Pgant3, wls, CG14488, CG6230, wash, CG30016, so, inc, CG31915, mkg-p, Pex11ab, GstD1, MESK2, Su(var)2-10, CG12645, Tpt, hd, idc, SAK,
janA, CG14074, Agpat3, Hrb98DE, Cyfip, RecQ5, CG13097, CG13667, CG9444, edl, CG13202, CG14505, CG14722, mbo, casp, ssp3, Gpat4, FBgn0052500, CG11170, CG12374, Brd, CG4133, Fancl, CG8613, Cenp-C,
CG1418, CG11679, Hipk, Lk6, CG8032, Jhbp6, ND-B14.5A, lncRNA:CR32582, Akt, CG16781, SKIP, mRpS22, chic, fu, CLIP-190, CG2017, CG4553, CG13659, CG13616, CG7884, CG8677, Fas3, Ublcp1, Zaf1, Roe1,
Agpat2, Tom40, Wdr92, DnaJ-H, CG43759, EloA, Ote, CG10750, opm, Tsp42El, CG13295, CG43897, CG1316, sel, cbc, EMC2B, CG33108, ksh, CR1075, CG30427, Nepl8, Pi4KIIIalpha, Adss, CG3281, apt,
Gnf1, tos, Hsc70-3, CG7222, Rtf1, CG31141, CG32147, Xxylt, CG11906, CG30033, ppl, CG8209, Jhbp16, CG6788, Hmu, CG11601, COX8, alpha-Spec, Pkc98E, CG10038, EloC, Uros1, MED15, TORIP, Rcc1,
yellow-e3, Sf3b3, CG12316, gw, pk, mtSSB, CG4009, CG9098, CG6142, CG31286, PpV, ATPsynE, und, CG1785, CG14357, exex, dx, mRpL55, wmd, CG11313, FBgn0032906, B4, brm, CG3652, Mocs2B,
CG5323, mew, CG8298, Ypel, Snap24, CG33506, eIF3e, Tom70, gsb, mib1, hh, CG12896, TTLL12, Mps1, CG17385, E(spl)m5-HLH, CG34194, l(3)05822, Arpc1, CG6845, CG13955, CG30062, Best3, mRpS2, Awh,
CG14937, CG33703, CG30349, Aatf, CG10907, CG5913, CG3184, CG13075, CG8833, CG10383, CG7376, Caf1-55, Pur-alpha, Lim3, CAH15, Rad9, FBgn0033356, CG7006, CG31776, CG7407, CG7706, sicily, bdwf, CG6724, ry,
MetRS, aux, CG31178, Hmbs, Fur1, Mnt, toc, Mul1, corn, CG12084, CG15696, FBgn0051210, CG6614, CG14572, CG31626, FBgn0032361, CG33672, Keap1, Pp4-19C, mRpS31, chn, TBC1D5, CG8461, EMC10, RpL12,
CG13126, CG18745, GATAe, Hsc70-5, CLS, Sec61alpha, CG18336, CCT7, SmydA-5, Ccs, Lcp9, CdGAPr, CG31077, CG13926, BRWD3, CG6479, Sara, CG7745, CG6418, Jon65Ai, Jon25Bi, l(3)76BDm, Dsor1, CG12395, Eb1,
CG2694, CG7492, RpL22, mats, phu, CG30156, CG2915, TP53INP, CG10949, RpL5, Gp210, sra, CG12104, SMC2, SelG, tplus3a, CG13965, fsd, CG6843, CG3225, CG18249, P5CDh1, FBgn0259979, FBgn0033981, exu,
CG15614, Ubc7, Cyp303a1, Orc2, Tim9a, fs(2)ltoPP43, Caf1-180, SerRS, shv, CG10516, drm, TFAM, CG2111, CG7650, CG15404, CG18418, Peritrophin-A, sesB, temp, shn, CG15484, polo, RpS3A, CG4853, Sirt1,
TTLL1A, Ankle2, CG8312, mst, CG13850, CG14130, CG33341, Xrp1, mrj, sut1, superdeath, CG1902, smg, nyo, Reph, sni, eIF3j, IKKbeta, Invadolysin, salt, PPP1R15, Sms, MED4, CG42380, Mrm2,
CG14879, CG1463, CG10165, CG13067, CG5886, IP3K1, CG8360, CG11590, IntS3, CG9062, Ets97D, CG3397, CG6766, smog, Nak, CG9270, Tango9, CG1789, CG6805, CG32195, Toll-7, Polr1D, CG4658, corto, Lfg,
CG33093, fs(1)K10, CG34299, hfp, aph-1, MED1, CG42390, cg, Gmd, BORCS6, BOD1, Ssrp, rols, CG13284, Rs1, asRNA:CR32252, Cand1, CG5726, Slmap, CG1636, Gclc, Gem4b, Kat60, yin, Culd,
CG7849, Trc8, CG17490, Elp1, CG12069, Top3beta, Polr2M, CrebB, Vps39, Fer1, CG32945, CSN5, CG11562, SrpRalpha, E(var)3-9, BI-1, GNBP3, Rab7, Cluap1, wap, CR34254, CG5498, Elp4, CG30394, CG31381,
CG11891, Art9, Ggamma1, Prosalpha4, trc, Fancd2, prd, CG34288, Zw, CG3253, sle, CG9215, key, CG9130, Dd, Sply, EndoA, tor, beta4GalNAcTB, CheB38c, CG43896, beta4GalNAcTA, l(2)09851, CG12929, CG12362,
CG30398, bocks, ghi, waw, MAGE, CG31139, CG9003, Nfs1, sca, CG8252, dany, Rab5, Bicra, CG2129, Arpc2, CG6996, CG13603, CG18493, alphaCOP, Uba1, Blos4, CG34132, clumsy, Gprk2, CG1662,
CG30050, CG17002, mus101, CG1142, CG10470, CG3939, CG9646, CG14803, Oseg6, CG17249, Cyp6a19, Pgm2b, RpL34b, dnt, dib, ppk16, Trf5, Lnk, CG32808, CG6985, Nuak, CG5937, Gga, CG10333, CG9084,
clt, magu, Mayo, cerv, CG8132, CG18132, morgue, mei-41, CG3386, hb, Hpr1, CG5883, Drice, ninaG, CG30344, B-H1, CG12773, CG42381, mahe, Vps28, ste24b, ftz-f1, Sam-S, pnt, Dys,
CG7841, CG5742, Mhcl, Spx, CG13138, ems, CG8079, Smg6, ens, Tnks, Cralbp, cyr, TH1, CG10694, barc, CG14316, CG30184, l(2)37Cb, trio, CG30049, Ttc1, Pos, f-cup, Prosbeta3, dally,
par-6, CG42637, Su(var)205, mus201, tkv, Vinc, CG8086, bdl, Vps13D, Grip128, lama, Ndc1, Dbx, CG31275, CG30187, CG15096, CG13829, CG32263, pdm2, CG7453, nsr, FBgn0010575, CG31638, Arl8, RpL29,
CG15293, ato, CG10232, babos, CSN6, rtet, Secp43, polyph, Arp2, CG17450, CG10254, Adh, indra, Gp150, CG13982, raskol, CG13311, E(spl)m4-BFM, CG15408, CG32278, Atg17, lost, Pak, CG4630, foi,
Ube4A, Ogg1, Rcd4, UQCR-C2, Hr39, CG14647, Adck5, spo, CG8516, CG31955, GstD10, CG11777, CG9119, Cpr49Ah, lmgA, mei-P22, Rab23, FBgn0033465, ERR, CG9628, vir, Tom, Sps1, amrt, CG7806,
brv3, dare, spi, gro, prd1, Df31, Ype, Prp19, CG33981, Elp3, Pgm2a, niki, CG15027, Ssl1, Spec2, GstD11, eIF2Bgamma, Sumo, CG3335, Lon, CG9498, Art1, RpL27, Vlet, dbe,
CG11537, Dark, Cpsf160, fray, CG14456, Drgx, Lcp4, M1BP, CG2972, CG9706, Sap30, Rab30, mod(mdg4), gcl, Tbcc, CG8569, Parg, CG13282, CG8159, hth, Clc, CG9801, CG7568, Hmt-1, Papst2,
Gsc, CG4570, Shal, Zwilch, dock, Mtap, osa, CysRS-m, CG10208, CG31473, stet, Ide, eIF3h, RpS4, tum, CG15602, FBgn0086901, Polr1C, RhoGAPp190, CG31464, cnn, Nepl21, Alp2, Sf3b1, CG15717,
Galphai, psq, CG42489, FANCI, CG10927, Pif1B, Surf4, mAcon1, Magi, nanos, Or2a, CG12818, l(3)72Dn, CG7882, FBgn0050118, lbl, CG11327, Moca-cyp, mus312, CG18542, ppk18, Sptz, ss, blw, tup,
Synd, scpr-B, Neb-cGP, Nemp, CG33120, CG8492, c12.2, Agpat4, TfIIEbeta, eIF2alpha, cue, ND-B14.5B, Hip1, TTLL5, Aos1, Smn, yata, 128up, THADA, CG13364, Sec22, mey, Efa6, CG1360, pkaap,
fliI, Or22b, Gcn2, CG10803, Xpc, CG11596, CG17807, Su(z)12, CG30466, sturkopf, Ack, TTLL4A, sav, CG1598, Uxt, cert, FBgn0261606, CG5846, Dbp21E2, Torsin, CG7208, CG7384, msd5, Su(var)3-7, CG8097,
CG15107, Slc45-1, Naa30A, Zmynd10, CSN8, CG12883, Rad60, Orc6, RhoGAP18B, aust, Smyd3, RpS18, TyrRS, CG11275, Blos3, PPP4R2r, CG11145, GMF, CG6325, Cby, CG33203, Rpn3, CG1513, CG15177, Gr39b,
CG8768, CG15701, CG3587, CG1492, CG17985, CG32313, raptor, GstE11, Shmt, CG7800, wts, CG9855, CG9330, mxc, CG6765, dgt1, Ppt2, anchor, CG6962, CG4360, Csl4, pho, RabX6, boca, alpha-Man-IIb,
Npc1b, eIF4E1, CG10469, Dr, CG14777, papi, CG7889, AP-1gamma, Rh4, msk, pkm, Tsp2A, CG4714, CG17816, Nepl3, Lrrk, Lcp65Ab2, Pis, Gr68a, aos, IscU, Cyp4ae1, CG13896, CG11384, CG1847,
Nepl6, CG14174, Ube3a, CG14974, Hel25E, MFS18, CG6015, CG16985, NitFhit, nan, cad, CG8564, RpS7, AhcyL1, CG8299, Acf, CG14856, Nup205, VhaM9.7-d, CG17019, CG5114, Vta1, MFS16, CG32576, Glos,
p38b, CG12065, coil, Vps8, sgl, Gr28b, CG14260, Meltrin, Ir60d, cyp33, retm, SelR, senju, lin-52, Ir51b, CG12909, spn-A, Gr77a, mRpL15, lin, dve, Eaf, CG3107, CG6497, CG13506,
htl, CG15390, uno, Tim8, CG34231, Ipp, CG18858, Vps37B, CG31391, CG8195, Gr97a, CG31278, pps, Gale, Mnat9, CG33303, Cyp4p1, tweek, CG10341, Gapdh1, CG14969, fs(1)h, Epac, mRpL47, RpS8,
Nab2, cos, CG1309, DENR, flfl, Mpp6, MEP-1, mTTF, ERp44, Dpck, CG5245, l(2)37Cd, Coq2, PGRP-LE, CG7071, oc, CG10700, ATPsynC, CG9173, tal-3A, Mau2, CG14795, thr, Prosalpha1, CG9467,
CG18259, CG12768, Remo, Myo31DF, Ugt37B1, Vamp7, CG34150, Dlc90F, CG7963, FBgn0019947, DIP-epsilon, CG5359, CG7276, defl, Lsp1gamma, dlt, Or1a, Sry-beta, CG4576, Rbsn-5, CG2120, FBgn0032915, CG7509, CG11600, CG3732,
MED18, CG15561, gzl, Pfdn1, CG33181, PNKP, Rtnl1, comm3, CG3581, PGRP-LD, DPCoAC, CG30384, Trm7-34, CG2790, rdgA, CG14036, CG10874, CkIIalpha-i1, Tango2, cv, CG15406, CG4004, CG5902, CG3735, RFeSP,
IleRS, pall, Gen, CG5246, Ythdf, CG8405, CG11710, obst-J, sktl, Hus1-like, Ars2, CG30487, CG17327, tsl, CG15099, RpS30, CG5412, Su(H), CG14262, HemK2, CG14965, Lap1, CG31910, l(2)k10201, Fak,
CG32379, dnd, otu, CG10804, CG4968, not, Rpn8, sprt, e(r), Ip6k, CG5783, CG42232, RpL24, U3-55K, CG3744, CG34213, Lam, RpL32, PrBP, Isha, CG10195, CG9849, Tsp97E, eIF3f1, ana3,
ttk, CG32040, bbg, CG3955, regucalcin, Gr9a, Tom20, Pop2, CG34310, CG32102, Ser8, Naa40, Cul1, BORCS7, Mt2, ear, Muc68E, Fbxl7, ND-B17.2, mon2, CG8353, Npc1a, Tbca, elg1, PDZ-GEF,
hyx, CG11999, CG2218, Chd3, CG34367, FBgn0085333, Snrk, Lint-1, Cap-D3, Cisd2, Taldo, pont, mRpL43, CG7332, lap, Arl5, haf, CG15432, CG30496, Pino, CG11110, Prosbeta7, Rab18, CG12730, CG11980,
SrpRbeta, CG15930, Coq9, tio, AsnRS-m, CG14570, ATPCL, slif, TM9SF2, tal-1A, Ran, AkhR, pic, kin17, CG30076, Nhe2, betaCOP, CG2260, CG12984, CG10286, CG5435, CG3036, CG13085, Sys1, mthl2,
FBgn0036999, Kr, FBgn0037744, CG7766, seq, Kyat, mtgo, feo, CG8142, UQCR-Q, Hr51, rictor, mRpL28, Atg1, Rab10, CG14294, CG31522, CG5550, CG4382, Pus10, Diap1, MESR4, srl, lolal, Cmtr1,
CG9636, Tsp42Ed, wam, ap, laza, CG15908, CG12920, Mnn1, La, MED23, Rich, Ret, CG14958, Galk, bsk, Ns2, Cyp317a1, RAF2, CG32815, CG12343, CG13531, Noc1, CG3216, ssp, FBgn0019886,
Cht8, CG5854, Ist1, Ugt36A1, GstE14, CG3097, CG3760, Polr3F, CG6136, Dlip1, CG14669, CR33221, CkIalpha, CG14313, AANATL4, CG14282, IntS8, brat, CG14120, Gcn5, CG7252, Sbat, CG12320, CG34054, CG5335,
CG4622, Prp38, Atg8a, rpr, Mcm10, CG5447, Obp99d, tsh, CG17266, Ctr1A, Gr59b, CG5445, CG11811, Marcal1, CG10053, CG5569, Kdm3, sinu, Orcokinin, FBgn0261241, CG30022, CG11791, Bdp1, frtz, Cth,
CG5167, Tbc1d15-17, CG14079, CG42353, Argl, Tsp3A, CG30461, ave, beat-Ia, CG12914, Cks85A, Marc, CG2224, mub, Unc-76, CR30279, Xe7, chrb, CG14926, CG12590, Osi23, Rbm13, CG17260, intr, CG9917,
Ctu1, CG8708, CG12111, RpL11, Tsc1, CG33774, Moe, yem, CG31125, Arp1, XRCC1, CG11842, CG14621, CG13891, CG14630, Unc-115b, Idh3b, CG34242, swm, FBgn0053123, CG5554, Dscam1, asp, CG10866, CG6695,
CG11586, FBgn0040237, Dnaaf4, Pi3K21B, PIG-M, Tret1-1, jet, E(spl)m7-HLH, ATPsyndelta, CG11629, spel1, CG11550, svr, CG7049, CG32075, kug, Met, CG16896, su(Hw), Tim9b, Jhbp13, Pgant6, comm, Dsp1, ND-B12,
Ntmt, Dcr-1, Ank2, hob, CG9044, Vsp37A, hebe, CG31126, Sld5, Cortactin, woc, Mapmodulin, Gem2, CG12923, Ulp1, mRpL46, cic, RhoGAP102A, MTA1-like, CG18011, CG10222, CG14694, Ing3, Dbp45A, CG33107,
CG10752, nac, CG10467, CG16959, CG42399, Tsp68C, CG33158, CG11257, ND-ACP, CG7916, CG34277, GramD1B, CG34195, Oatp30B, CG14043, CG17233, COX7A, Khc-73, fzr2, SsRbeta, Ctr9, CG14966, M7BP, pit, CG9068,
CG7329, CG17906, CG32819, CG14483, Josd, HmgZ, l(1)G0289, eIF3f2, dmGlut, Hmt4-20, Gclm, CG31697, dmrt99B, peg, thoc6, CG2656, Spp, insc, shrb, Cdk7, dor, Atg10, csul, CG34162, CG1317,
l(1)sc, CRMP, Npl4, CG30340, COX7AL, Tip60, Sirt6, asf1, boi, Pcif1, CG34206, Gk1, CG7168, CG14985, Naus, Mmp2, snu, CycY, rasp, dpr16, CG1894, FBgn0002607, CG2021, Ced-12, Noc3,
CG6800, CG15439, Hip14, UQCR-14, Adhr, Sin1, Nmd3, CG4768, GCS2beta, kappaTry, Rab9, CG7457, PGAP1, MICAL-like, sgll, emc, Ufm1, Patj, CG31380, Daao1, grh, ProRS-m, SMC1, RpL23, CG7857,
CG10492, Nop17l, RhoGEF4, FBgn0001974, slv, FBgn0029173, klar, fmt, CG7368, Rfk, P5cr, CG4619, epsilonCOP, CG8243, Eig71Ee, Spn42Db, CG10638, zen, kermit, GlyRS, Dbp73D, CG18764, CG45105, CG11695, fd19B,
Gdap2, Alg13, RIOK1, CREG, CG7386, prel, CG10587, CG1737, stac, CG13731, crq, CG3309, MRP, OdsH, CtBP, CG5934, CG13369, CG32483, lqfR, SkpA, wb, CG13623, Eip75B, FBgn0035002, mRpL37,
Mesh1, CG13907, Kpc1, CG1958, CG9205, Nrx-IV, Ccdc114, nudC, Ppcdc, Prx1, Fbxo42, CG7275, Pstk, GATAd, CG13427, CG30423, mbf1, lncRNA:CR42862, CG12811, p24-2, CG10646, bb8, Wnt4, CG12171, Ugalt,
CG9166, atms, CG2852, FBgn0036125, Ptpa, CycA, CG1494, CG10376, trbl, FBgn0040625, CG34219, KP78a, cas, sphinx2, CG12121, CG31373, mute, Buffy, Stacl, CheB38a, CCT5, Cp110, CG9485, Lrch, BCAS2,
ACXD, CG9825, Fpgs1, CG13876, chif, CG30338, CG17666, Claspin, Traf4, CG30460, CG31388, orion, FBgn0035416, CG32448, Dus4, CG5347, MTPAP, Nf-YC, CG18269, CG5608, CG9117, Nasp, grau, CG7656, sqz,
FoxP, Polr2C, Non2, CG30036, mab-21, DCTN1-p150, ms(3)K81, CG33003, dgo, ND-ASHI, CG6044, Bap170, Obp19d, Ts, Nup133, Pp2A-29B, Mms19, Idh3a, CG7903, CG2811, eve, CG8490, G9a, CG7694, Ehbp1,
Prosbeta5, CG5715, CG11334, spd-2, Gr10a, AnxB11, CG5577, Tsp39D, POSH, CG18787, CG10581, CG30122, CG13287, CG2854, CG32099, CG10064, Ids, YME1L, CG17683, CG1523, qm, dac, eIF3d1, Rassf, CG1024,
CG14341, Ten-m, CG10584, Vha100-2, r, mwh, Ilp6, Vps25, ocm, Ostgamma, CG1946, Nepl13, Arp10, COX4, CG10462, CG2540, Cdk8, mgr, CycE, RpS14a, mys, Fmo-2, CG8219, Gr22e, squ,
Tollo, Cog3, ATPsynCF6, Larp7, CG33155, D12, Rpp25, RagC-D, CG7029, Su(fu), Dgkepsilon, CG31937, Cyp301a1, CG6511, CG42367, Ppa, eIF2Bdelta, mip120, Ocho, HLH4C, CBP, Jhbp15, CG30043, CG2493, Rrp40,
brwl, Sdb, VhaM9.7-b, CG10055, Ask1, Spase25, park, CG32679, eIF2D, CG31606, CG12204, CG5665, glec, Amnionless, Indy, Src64B, Gfat2, Arglu1, CG10474, dop, ND-23, MFS3, Setd3, FBgn0051713, CCKLR-17D3,
Cog7, lark, nmd, bbc, CG34112, Bsg, Cpr78Cb, pst, TRAM, Sfxn1-3, CenB1A, CG11122, ACC, CtIP, CG11722, CG13215, nemy, fok, Evi5, CG14646, galla-2, Cyp4ac3, cdm, smash, CG15480,
ppk, lili, RpS2, CG14535, CG13005, CG17806, CG34201, Naa30B, Mbs, PIG-O, FBgn0028336, Ir52a, CG12728, sced, CG14270, Cypl, Hsp60A, sas, CG4230, CG7546, Tsp42Eb, stck, msd1, TfIIFbeta, pot,
SecS, Surf6, Cchl, CG30432, CG10565, CG8435, PIG-U, FBgn0000556, CG3045, ArgRS-m, Etl1, CG31793, IntS6, bisc, CG33325, dpp, Trmt6, Drep4, dmpd, alpha-PheRS, CG12848, Desi, dsh, sick, Sugb,
Ddrgk1, cato, CG33635, CG5567, CG33257, Mys45A, CG12177, CG31253, CSN7, CG8478, CG14104, mora, tal-2A, Fer2LCH, TyrRS-m, nmo, sim, CG14629, CG11444, CG3894, CG4854, CG11085, CG4294, CG32428, Eig71Ej,
Top3alpha, CG13587, ced-6, Fign, CG2116, Mad1, CG12213, Dtwd2, bmm, fus, arx, 14-3-3epsilon, CG7627, loj, Hph, ssh, kri, Duba, bun, CG34183, yellow-k, Roc1a, lok, noc, CG10068,
PyK, FBgn0036169, elfless, CG7840, Fsn, slmo, CG34429, CG30108, CG16888, Sirt4, Swip-1, CG11839, CG13344, CG32246, FBgn0038891, tsu, Optix, mei-S332, Srp68, TwdlZ, nclb, Crag, Su(z)2, Rnb, CG10365,
CG4907, Mlh1, Bbd, CG14805, Ice1, Blimp-1, H2.0, Fcp3C, CG6753, Adgf-A2, CG3942, hkb, Dci, CG14607, Prosalpha5, CG9344, Mtp, Kul, Tpc1, CG14205, Mink, E(z), CG5815, ScsbetaG, SmydA-7,
CG18262, Ir94g, CG9626, CAH14, l(2)SH0834, Rgl, FBgn0026370, tld, FBgn0001981, cno, tws, CG11779, Skp2, CG6700, CG9114, D, CG42239, CG11162, Edg78E, Orct, wcy, IntS10, her, Yp3, CG17597,
Sox21b, scpr-C, Sf3b6, CG9067, CG7231, mge, mor, CG7131, Cyp28c1, Spt7, CG7878, mRpS17, Pi4KIIalpha, CG14506, mRpS28, Tudor-SN, Taf9, Creld, CG8289, shf, CG31441, CG14100, Coq4, CG11927, LanB1,
BoYb, Noc2, CG7707, meigo, Mlf, Pcf11, wdn, SkpE, CG32280, Nca, Cog4, pck, CG13599, CG13539, CG8673, Phyhd1, Tmtc4, CG31709, FBgn0038002, CG4866, Ugt307A1, Spn28Db, CG10543, CG4572, CG11658,
Fip1, Elo68beta, Gr59f, wapl, SdhA, CG13771, Appl, FBgn0028665, wdp, CG11164, sba, E(spl)m2-BFM, CG8671, scrt, CG14232, l(2)k14505, Icmt, CG6000, Nubp1, Tnpo-SR, pad, CG2698, path, CycC, Shrm,
Hmg-2, CG8191, CG5196, Spt-I, Tsp96F, frc, cana, PpD6, CG8043, lncRNA:CR32368, Hsp23, Wnt5, eloF, FBgn0025286, pxb, CG13457, CG7352, CG9406, CG3857, CG30183, mfrn, CG4882, Ubc2, ZC3H3, CG17658,
CG10352, mask, BNIP3, CG4338, mRpL23, CG33332, Tap42, Tsen2, ft, Hsp70Bb, sip3, cort, Tfb4, Hao, CG10802, SWIP, Usp15-31, CG11836, CG2100, CG2921, CG13933, AcCoAS, Cp190, Sec8, CG31533,
Gel, mfas, CG12379, Dronc, Polr3D, CG15142, Mfe2

Targets from modENCODE-24-JAN-11,REDfly-18-JAN-11 (1):
- rho (rhomboid)
